MNXR160063: Long O-antigen consisting of 25 repeat units group O:60 to lipopolysaccharide ligase

Reaction: Extracellular lipopolysaccharide group O:60 with a long O antigen polysaccharide + undecaprenyl diphosphate = Periplasmic O antigen group O:60 polysaccharide with a long chain length (25 repeat units) + Core oligosaccharide lipid A
Not balanced or not checked.

The same reaction in each source database:
- BiGG OA60LL (Long O-antigen consisting of 25 repeat units group O:60 to lipopolysaccharide ligase): H+ + Undecaprenyl diphosphate + Extracellular lipopolysaccharide group O:60 with a long O antigen polysaccharide = Core oligosaccharide lipid A + Periplasmic O antigen group O:60 polysaccharide with a long chain length (25 repeat units)
